A drug

[Properties]
- Formula: C22H28Cl2O4
- Exact mass: 426.1365
- Mol weight: 427.36

[Efficacy]
- Anti-inflammatory, Glucocorticoid receptor agonist

[Targets]
- NR3C1 (GR)

[Pathways of the targets]
- Neuroactive ligand-receptor interaction (hsa04080)

[Metabolism]
- Enzyme: CYP3A4

[Class]
- Anti-inflammatory
- DG01955  Corticosteroid
- DG02068  Glucocorticoid
- Metabolizing enzyme substrate
- DG01633  CYP3A/CYP3A4 substrate
- DG02913  CYP3A4 substrate

The drug described above: Mometasone (INN)
KEGG drug D08227

[Classification]
- Anatomical Therapeutic Chemical (ATC) classification > D DERMATOLOGICALS > D07 CORTICOSTEROIDS, DERMATOLOGICAL PREPARATIONS > D07A CORTICOSTEROIDS, PLAIN > D07AC Corticosteroids, potent (group III) > D07AC13 Mometasone
- Anatomical Therapeutic Chemical (ATC) classification > D DERMATOLOGICALS > D07 CORTICOSTEROIDS, DERMATOLOGICAL PREPARATIONS > D07X CORTICOSTEROIDS, OTHER COMBINATIONS > D07XC Corticosteroids, potent, other combinations > D07XC03 Mometasone
- Anatomical Therapeutic Chemical (ATC) classification > R RESPIRATORY SYSTEM > R01 NASAL PREPARATIONS > R01A DECONGESTANTS AND OTHER NASAL PREPARATIONS FOR TOPICAL USE > R01AD Corticosteroids > R01AD09 Mometasone
- Anatomical Therapeutic Chemical (ATC) classification > R RESPIRATORY SYSTEM > R03 DRUGS FOR OBSTRUCTIVE AIRWAY DISEASES > R03B OTHER DRUGS FOR OBSTRUCTIVE AIRWAY DISEASES, INHALANTS > R03BA Glucocorticoids > R03BA07 Mometasone
- Drug groups > Anti-inflammatory > DG01955  Corticosteroid > DG02068  Glucocorticoid > DG00419  Mometasone
- Drug groups > Metabolizing enzyme substrate > DG01633  CYP3A/CYP3A4 substrate > DG02913  CYP3A4 substrate > DG00419  Mometasone
- Target-based classification of drugs > Nuclear receptors > Estrogen like receptors > 3-Ketosteroid receptor > NR3C1 (GR)
- Drug metabolizing enzymes and transporters [br08309.html] > Drug metabolizing enzymes

[Comment]
- Same as: C07816
- ATC code: D07AC13 D07XC03 R01AD09 R03BA07
- Chemical structure group: DG00419
- Product (DG00419): D00690<JP/US> D03325<JP/US>

[Cross-references]
- CAS: 105102-22-5
- PubChem: 96024915
- ChEBI: 6970
- LigandBox: D08227
